Pathway figure: Biosynthetic pathways for pigmentation in Drosophila
Paper: Cooption of the pteridine biosynthesis pathway underlies the diversification of embryonic colors in water striders. Aidamalia Vargas-Lowman, et al. Proc Natl Acad Sci U S A. 2019 Sep 17;116(38):19046-19054. PMC6754612, F3
Text mining of the figure suggests these Drosophila melanogaster genes: Lk, KFase, lix, DhpD

Caption: Biosynthetic pathways for pigmentation in Drosophila. Ommochromes (A) (data from refs. and ) and pteridines pigments pathways of Drosophila melanogaster adult eyes (B) (data from ref. ). Homologous genes studied in the water strider L. franciscanus are boxed in green. Note that the white gene (purple boxes) is common to both pathways. Note that, in Drosophila, the heterodimer white-scarlet is inserted within the membrane of pigment vesicles, while the heterodimer white-brown is inserted within the cell membrane.
